MNXR194722: peroxidase

Reaction: 2 4-Carboxyphenoxy radical (MNXM1137157) + 2 H2O (WATER) = 2 4-hydroxybenzoate (MNXM164) + H2O2 (MNXM732620)
Not balanced or not checked.
Compounds:
- 4-Carboxyphenoxy radical (MNXM1137157; sabiorkM:26565)
- H2O (WATER; mnx:WATER), H2O, charge 0, SMILES [H]O[H]
- 4-hydroxybenzoate (MNXM164; chebi:17879), C7H5O3, charge -1, SMILES O=C([O-])C1=CC=C(O)C=C1
- H2O2 (MNXM732620; chebi:16240), H2O2, charge 0, SMILES [H]OO[H]
EC numbers: 1.11.1.7 (peroxidase)

The same reaction in each source database:
- SABIO-RK 11444: H2O2 + 2 4-Hydroxybenzoate = 2 H2O + 2 4-Carboxyphenoxy radical
